# NXT2
Organism: Homo sapiens
Identifier: Q9NPJ8
Protein name: NTF2-related export protein 2

Regulation collected from pathway and interaction resources:
- Signalling regulators without a cited paper, each activates NXT2: DDX19B+GLE1+NDC1+NUP107+NUP133+NUP155+NUP160+NUP188+NUP205+NUP210+NUP214+NUP35+NUP37+NUP43+NUP54+NUP58+NUP62+NUP85+NUP88+NUP93+POM121+RANBP2+SEH1L [KEGG-MEDICUS]
- Binding partners, no direction known: DDIT4L [HuRI, IntAct; PMID 32296183]; NXF1 [HINT, HPRD, SPIKE; PMID 33961781, 35271311, 11073998, 16713569]; NXF2 [HINT, HPRD, HuRI, SPIKE; PMID 33961781, 11073998, 16189514]; NXF3 [HINT, HPRD, HuRI, IntAct, SPIKE; PMID 33961781, 11073998, 16189514, 21516116, 25416956, 31515488, 32296183]

Intercellular roles and location: intracellular